RHEA:49816: hydrazine synthase

Enzyme classification: EC 1.7.2.7, hydrazine synthase
Equation: hydrazine + 3 Fe(III)-[cytochrome c] + H2O = nitric oxide + 3 Fe(II)-[cytochrome c] + NH4(+) + 2 H(+)
Participants:
- hydrazine: CHEBI:15571; formula H4N2, charge 0; SMILES NN
- H2O [water]: CHEBI:15377; formula H2O, charge 0; SMILES O
- 3 x Fe(III)-[cytochrome c]: GENERIC:14399; reactive part Fe(3+) (CHEBI:29034)
- nitric oxide: CHEBI:16480; formula NO, charge 0; SMILES [N]=O
- NH4(+) [ammonium]: CHEBI:28938; formula H4N, charge 1; SMILES [NH4+]
- 3 x Fe(II)-[cytochrome c]: GENERIC:10350; reactive part Fe(2+) (CHEBI:29033)
- 2 x H(+) [hydron]: CHEBI:15378; formula H, charge 1; SMILES [H+]
Reaction SMILES (left to right): NN.[Fe+3].[Fe+3].[Fe+3].[H]O[H]>>[N]=O.[Fe+2].[Fe+2].[Fe+2].[H][N+]([H])([H])[H].[H+].[H+]
Status: approved, chemically balanced.
Gene Ontology function: GO:0140304 hydrazine synthase activity
Cross-references: MetaCyc RXN-11175; KEGG R09799

Enzymes curated in Swiss-Prot (2 proteins, 1 organisms):
- Kuenenia stuttgartiensis: kuste2861, Hydrazine synthase subunit alpha (Q1Q0T2; experimental; PMID:21964329); kuste2860, Hydrazine synthase subunit gamma (Q1Q0T3; experimental; PMID:21964329)

Literature: PMID:21964329
